Glycoside-pentoside-hexuronide (GPH) cation symporter transporter (TC 2.A.2)
Organism: Homo sapiens
Source: UniProt family, family

Members (4):
SLC45A1, SLC45A2, SLC45A3, SLC45A4